Pde6d (MGI:MGI:1270843)
GO-CAM causal activity model. Organism: Mus musculus.

Annotated activities:
- Pde6d has 3',5'-cyclic-GMP phosphodiesterase activity [PMID 9781033]
- Pde6d acts causally upstream of or within phototransduction [PMID 9781033]